22alpha-Hydroxy-campest-4-en-3-one (cpd14532) in ModelSEED biochemistry

formula C28H46O2, charge 0, mass 414.0; SMILES CC(C)[C@H](C)C[C@H](O)[C@@H](C)[C@H]1CC[C@H]2[C@@H]3CC=C4CC(=O)CC[C@]4(C)[C@H]3CC[C@]12C; InChIKey PDDZESXPRKKNQW-NQMBQAPESA-N

Synonyms: (22S)-22-hydroxy-campest-4-en-3-one; (22S,24R)-22-hydroxy-ergost-4-en-3-one; (22S)-22-hydroxycampest-4-en-3-one; (22S,24R)-22-Hydroxy-ergost-4 en-3-one; (22S,24R)-22-hydroxyergost-4-en-3-one; (22alpha)-hydroxy-campest-4-en-3-one; (22alpha)-hydroxycampest-4-en-3-one; 22S-hydroxycampest-4-en-3-one

KEGG C15796; MetaCyc CPD-3945; ChEBI 72330

Formed in:
- 22alpha-Hydroxy-campesterol => 2 H+ + 22alpha-Hydroxy-campest-4-en-3-one (rxn07279)
- NADPH + O2 + H+ + Campest-4-en-3-one => H2O + NADP + 22alpha-Hydroxy-campest-4-en-3-one (rxn07285, EC 1.14.13.-)
- NADPH + O2 + Campest-4-en-3-one => NADP + 22alpha-Hydroxy-campest-4-en-3-one (rxn30825)
- O2 + Campest-4-en-3-one + Reduced flavin <=> H2O + H+ + Flavin + 22alpha-Hydroxy-campest-4-en-3-one (rxn42242)
- 22alpha-Hydroxy-campesterol + Acceptor <=> 22alpha-Hydroxy-campest-4-en-3-one + Donor-H2 (rxn47604, EC 1.1.99.M1)
- O2 + 22alpha-Hydroxy-campesterol + reduced [NADPH--hemoprotein reductase] <=> 2 H2O + H+ + 22alpha-Hydroxy-campest-4-en-3-one + oxidized [NADPH--hemoprotein reductase] (rxn56826)
- O2 + 22alpha-Hydroxy-campesterol + Reduced flavin <=> 2 H2O + H+ + Flavin + 22alpha-Hydroxy-campest-4-en-3-one (rxn59719)
Consumed in:
- NADPH + H+ + 22alpha-Hydroxy-campest-4-en-3-one <=> NADP + 22alpha-Hydroxy-5alpha-campestan-3-one (rxn07280, EC 1.3.1.-, 1.3.99.-)
- NADPH + O2 + H+ + 22alpha-Hydroxy-campest-4-en-3-one => H2O + NADP + (22R,23R)-22,23-Dihydroxy-campest-4-en-3-one (rxn15701, EC 1.14.13.-, 1.14.13.112)
- H2O + 22alpha-Hydroxy-campest-4-en-3-one <=> 2 H+ + (22R,23R)-22,23-Dihydroxy-campest-4-en-3-one (rxn33293, EC 1.14.-.-)
- O2 + 22alpha-Hydroxy-campest-4-en-3-one + Reduced flavin <=> H2O + H+ + Flavin + (22R,23R)-22,23-Dihydroxy-campest-4-en-3-one (rxn41650)
- O2 + 22alpha-Hydroxy-campest-4-en-3-one + reduced [NADPH--hemoprotein reductase] <=> H2O + H+ + (22R,23R)-22,23-Dihydroxy-campest-4-en-3-one + oxidized [NADPH--hemoprotein reductase] (rxn56793)